# Pml (promyelocytic leukemia)

Organism: Mus musculus
Source: TRRUST v2
Content: regulatory links found by sentence-based text mining and checked by hand

Targets, direction not stated (1):
- Mdm2 (MDM2 proto-oncogene): PMID 15195100
